Regulon: IolR regulon
Organism: Rhodococcus opacus B4
Source: RegPrecise 3
Regulator type: Transcription factor
Size: 17 genes in 6 operons
Method: comparative genomics reconstruction; positions are relative to the first gene's start codon
Biological process: Inositol utilization
Regulator family: GntR/Others
Regulator locus tag: ROP_10650
Regulog: IolR - Nocardiaceae

Regulated operons:
Operon iolT-usp
  Site: GCTTTGTCCGGACATAAA at -37 (score 4.9)
  iolT (ROP_37590): Myo-inositol transporter, MFS family
  usp (ROP_37580): universal stress protein
Operon oxiA
  Site: CGAATGTCTTAACATATA at -26 (score 4.3)
  oxiA (ROP_03440): putative myo-inositol 2-dehydrogenase
Operon iolG3
  Site: ACTTTGTCCGCACAAACG at -89 (score 5)
  iolG3 (ROP_36840): Myo-inositol 2-dehydrogenase (EC 1.1.1.18)
Operon iolR-iolP
  Sites: CTCCTGTCAAGACTTTGT at -123 (score 3.3); ACTTTGTCCTGACATTAT at -112 (score 5.2)
  iolR (ROP_10650): Inositol utilization transcriptional regulator, GntR family
  iolP (ROP_10640): major facilitator family sugar permease
Operon iolTA-iolTB-iolTC
  Site: CTAATGTCCAGACAAACT at -104 (score 5.1)
  iolTA (ROP_10630): Inositol ABC transport system sugar-binding protein
  iolTB (ROP_10620): Inositol ABC transport system permease protein
  iolTC (ROP_10610): Inositol ABC transport system ATP-binding protein
Operon iolC-iolJ-iolB-iolD-iolE-iolG-iolH-iolA
  Sites: ATAATGTCAGGACAAAGT at -109 (score 5.2); ACAAAGTCTTGACAGGAG at -98 (score 3.3)
  iolC (ROP_10660): 5-keto-2-deoxygluconokinase (EC 2.7.1.92)
  iolJ (ROP_10670): 5-keto-2-deoxy-D-gluconate-6 phosphate aldolase (EC 4.1.2.29)
  iolB (ROP_10680): 5-deoxy-glucuronate isomerase (EC 5.3.1.-)
  iolD (ROP_10690): Epi-inositol hydrolase (EC 3.7.1.-)
  iolE (ROP_10700): Inosose dehydratase (EC 4.2.1.44)
  iolG (ROP_10710): Myo-inositol 2-dehydrogenase (EC 1.1.1.18)
  iolH (ROP_10720): putative sugar-phosphate epimerase/isomerase IolH
  iolA (ROP_10730): Methylmalonate-semialdehyde dehydrogenase (EC 1.2.1.27)
